A KEGG organism pathway
Organism: Homo sapiens (human) (Eukaryotes > Animals > Mammals > Primates)

Interactions and regulation
  Key: -> activation, -| inhibition, => induced expression, =| repressed expression, --- binding, -+- dissociation, ..> indirect effect, -/- lost interaction, ... state change.
  TNF -> TNFRSF1A; TNFRSF1B
  TNFRSF1A -> TRADD
  TRADD -> TRAF2
  TRAF2 -> MTOR; MAPK8/MAPK9/MAPK10; CHUK/IKBKB/IKBKG (indirect effect)
  MTOR -| IRS1/IRS4/IRS2
  CHUK/IKBKB/IKBKG phosphorylates NFKBIA/NFKBIB/NFKBIE
  CHUK/IKBKB/IKBKG -| IRS1/IRS4/IRS2 (phosphorylation)
  MAPK8/MAPK9/MAPK10 -| IRS1/IRS4/IRS2 (phosphorylation)
  TNFRSF1B -> TRAF2
  NFKB1/RELA -+- NFKBIA/NFKBIB/NFKBIE
  NFKB1/RELA => SOCS3
  SOCS3 -| IRS1/IRS4/IRS2; LEPR; JAK2
  LEPR -> JAK2
  LEPR -> PPARA; STK11 (indirect effect)
  JAK2 -> STAT3; PTPN11 (phosphorylation)
  STAT3 => SOCS3; POMC; CPT1C/CPT1A/CPT1B
  STAT3 =| PPARGC1A; AGRP; NPY
  CPT1C/CPT1A/CPT1B is linked to ACSL1 group (ACSL1, ACSL3, ACSL4, ACSBG1, ACSL6, ACSL5, ACSBG2) via Acyl-CoA
  ACSL1 group is linked to Fatty acid (relation type not given)
  PPARA => CPT1C/CPT1A/CPT1B
  PPARA is linked to Long-chain fatty acid (relation type not given)
  STK11 -> PRKAG2 group (PRKAG2, PRKAG3, PRKAA1, PRKAA2, PRKAB1, PRKAB2, PRKAG1) (phosphorylation)
  PRKAG2 group -> SLC2A1/SLC2A4 (indirect effect)
  PRKAG2 group -| PCK1/PCK2; G6PC1/G6PC2/G6PC3 (indirect effect)
  PRKAG2 group -| ACACB (phosphorylation)
  ACACB is linked to CPT1C/CPT1A/CPT1B via Malonyl-CoA
  PRKCQ -> CHUK/IKBKB/IKBKG; MAPK8/MAPK9/MAPK10
  PRKCQ is linked to Diacylglycerol (relation type not given)
  AKT3/AKT1/AKT2 is linked to N-Acylsphingosine (relation type not given)
  CD36 is linked to Fatty acid (relation type not given)
  LEP -> LEPR
  ADIPOQ -> ADIPOR1/ADIPOR2
  ADIPOR1/ADIPOR2 -> PPARA (indirect effect)
  ADIPOR1/ADIPOR2 --- APPL1
  Calcium cation -> CAMKK2
  CAMKK2 -> PRKAG2 group (phosphorylation)
  RXRA/RXRB/RXRG is linked to 9-cis-Retinoic acid (relation type not given)

Genes
  AKT3 (10000): AKT serine/threonine kinase 3 [K04456; EC 2.7.11.1]
  CAMKK2 (10645): calcium/calmodulin dependent protein kinase kinase 2 [K07359; EC 2.7.11.17]
  PPARGC1A (10891): PPARG coactivator 1 alpha [K07202]
  CHUK (1147): component of inhibitor of nuclear factor kappa B kinase complex [K04467; EC 2.7.11.10]
  CPT1C (126129): carnitine palmitoyltransferase 1C [K08765, K19524; EC 2.3.1.21, 2.3.1.21]
  CPT1A (1374): carnitine palmitoyltransferase 1A [K08765; EC 2.3.1.21]
  CPT1B (1375): carnitine palmitoyltransferase 1B [K08765, K19523; EC 2.3.1.21, 2.3.1.21]
  AGRP (181): agouti related neuropeptide [K05231]
  AKT1 (207): AKT serine/threonine kinase 1 [K04456; EC 2.7.11.1]
  AKT2 (208): AKT serine/threonine kinase 2 [K04456; EC 2.7.11.1]
  ACSL1 (2180): acyl-CoA synthetase long chain family member 1 [K01897; EC 6.2.1.3]
  ACSL3 (2181): acyl-CoA synthetase long chain family member 3 [K01897; EC 6.2.1.3]
  ACSL4 (2182): acyl-CoA synthetase long chain family member 4 [K01897; EC 6.2.1.3]
  ACSBG1 (23205): acyl-CoA synthetase bubblegum family member 1 [K15013; EC 6.2.1.3]
  ACSL6 (23305): acyl-CoA synthetase long chain family member 6 [K01897; EC 6.2.1.3]
  MTOR (2475): mechanistic target of rapamycin kinase [K07203; EC 2.7.11.1]
  G6PC1 (2538): glucose-6-phosphatase catalytic subunit 1 [K01084; EC 3.1.3.9]
  APPL1 (26060): adaptor protein, phosphotyrosine interacting with PH domain and leucine zipper 1 [K08733]
  ACACB (32): acetyl-CoA carboxylase beta [K01946; EC 6.4.1.2, 6.3.4.14, 2.1.3.15]
  IKBKB (3551): inhibitor of nuclear factor kappa B kinase subunit beta [K07209; EC 2.7.11.10]
  IRS1 (3667): insulin receptor substrate 1 [K16172]
  JAK2 (3717): Janus kinase 2 [K04447; EC 2.7.10.2]
  LEP (3952): leptin [K05424]
  LEPR (3953): leptin receptor [K05062]
  NFKB1 (4790): nuclear factor kappa B subunit 1 [K02580]
  NFKBIA (4792): NFKB inhibitor alpha [K04734]
  NFKBIB (4793): NFKB inhibitor beta [K02581]
  NFKBIE (4794): NFKB inhibitor epsilon [K05872]
  NPY (4852): neuropeptide Y [K05232]
  PCK1 (5105): phosphoenolpyruvate carboxykinase 1 [K01596; EC 4.1.1.32]
  PCK2 (5106): phosphoenolpyruvate carboxykinase 2, mitochondrial [K01596; EC 4.1.1.32]
  ADIPOR1 (51094): adiponectin receptor 1 [K07297]
  PRKAG2 (51422): protein kinase AMP-activated non-catalytic subunit gamma 2 [K07200]
  ACSL5 (51703): acyl-CoA synthetase long chain family member 5 [K01897; EC 6.2.1.3]
  PRKAG3 (53632): protein kinase AMP-activated non-catalytic subunit gamma 3 [K07200]
  POMC (5443): proopiomelanocortin [K05228]
  PPARA (5465): peroxisome proliferator activated receptor alpha [K07294]
  PRKAA1 (5562): protein kinase AMP-activated catalytic subunit alpha 1 [K07198; EC 2.7.11.31]
  PRKAA2 (5563): protein kinase AMP-activated catalytic subunit alpha 2 [K07198; EC 2.7.11.31]
  PRKAB1 (5564): protein kinase AMP-activated non-catalytic subunit beta 1 [K07199]
  PRKAB2 (5565): protein kinase AMP-activated non-catalytic subunit beta 2 [K07199]
  PRKAG1 (5571): protein kinase AMP-activated non-catalytic subunit gamma 1 [K07200]
  PRKCQ (5588): protein kinase C theta [K18052; EC 2.7.11.13]
  MAPK8 (5599): mitogen-activated protein kinase 8 [K04440; EC 2.7.11.24]
  MAPK9 (5601): mitogen-activated protein kinase 9 [K04440; EC 2.7.11.24]
  MAPK10 (5602): mitogen-activated protein kinase 10 [K04440; EC 2.7.11.24]
  PTPN11 (5781): protein tyrosine phosphatase non-receptor type 11 [K07293; EC 3.1.3.48]
  G6PC2 (57818): glucose-6-phosphatase catalytic subunit 2 [K01084; EC 3.1.3.9]
  RELA (5970): RELA proto-oncogene, NF-kB subunit [K04735]
  RXRA (6256): retinoid X receptor alpha [K08524]
  RXRB (6257): retinoid X receptor beta [K08525]
  RXRG (6258): retinoid X receptor gamma [K08526]
  SLC2A1 (6513): solute carrier family 2 member 1 [K07299]
  SLC2A4 (6517): solute carrier family 2 member 4 [K07191]
  STAT3 (6774): signal transducer and activator of transcription 3 [K04692]
  STK11 (6794): serine/threonine kinase 11 [K07298; EC 2.7.11.1]
  TNF (7124): tumor necrosis factor [K03156]
  TNFRSF1A (7132): TNF receptor superfamily member 1A [K03158]
  TNFRSF1B (7133): TNF receptor superfamily member 1B [K05141]
  TRAF2 (7186): TNF receptor associated factor 2 [K03173; EC 2.3.2.27]
  ADIPOR2 (79602): adiponectin receptor 2 [K07297]
  ACSBG2 (81616): acyl-CoA synthetase bubblegum family member 2 [K15013; EC 6.2.1.3]
  IRS4 (8471): insulin receptor substrate 4 [K17446]
  IKBKG (8517): inhibitor of nuclear factor kappa B kinase regulatory subunit gamma [K07210]
  IRS2 (8660): insulin receptor substrate 2 [K07187]
  TRADD (8717): TNFRSF1A associated via death domain [K03171]
  SOCS3 (9021): suppressor of cytokine signaling 3 [K04696]
  G6PC3 (92579): glucose-6-phosphatase catalytic subunit 3 [K01084; EC 3.1.3.9]
  ADIPOQ (9370): adiponectin, C1Q and collagen domain containing [K07296]
  CD36 (948): CD36 molecule (CD36 blood group) [K06259]

Compounds on the reference map, across all species
Acyl-CoA; Calcium cation; Malonyl-CoA; Fatty acid; Diacylglycerol; N-Acylsphingosine; Long-chain fatty acid; 9-cis-Retinoic acid

This pathway is Adipocytokine signaling pathway - Homo sapiens (human).
KEGG pathway hsa04920
Class: Organismal Systems > Endocrine system

Increased adipocyte volume and number are positively correlated with leptin production, and negatively correlated with production of adiponectin. Leptin is an important regulator of energy intake and metabolic rate primarily by acting at hypothalamic nuclei. Leptin exerts its anorectic effects by modulating the levels of neuropeptides such as NPY, AGRP, and alpha-MSH. This leptin action is through the JAK kinase, STAT3 phosphorylation, and nuclear transcriptional effect. Adiponectin lowers plasma glucose and FFAs. These effects are partly accounted for by adiponectin-induced AMPK activation, which in turn stimulates skeletal muscle fatty acid oxidation and glucose uptake. Furthermore, activation of AMPK by adiponectin suppresses endogenous glucose production, concomitantly with inhibition of PEPCK and G6Pase expression. The proinflammatory cytokine TNFalpha has been implicated as a link between obesity and insulin resistance. TNFalpha interferes with early steps of insulin signaling. Several data have shown that TNFalpha inhibits IRS1 tyrosine phosphorylation by promoting its serine phosphorylation. Among the serine/threonine kinases activated by TNFalpha, JNK, mTOR and IKK have been shown to be involved in this phosphorylation.

Network elements
  ADIPOQ-ADIPOR signaling pathway (N01788): ADIPOQ -> ADIPOR -> APPL1
  LEP-LEPR signaling pathway (N01800): LEP -> LEPR -> JAK2 -> STAT3/5

Drugs
  Clofibrate (JP18/USP/INN); Gemfibrozil (JAN/USP/INN); Fenofibrate (JP18/USP/INN); Buformin (USAN/INN); Etanercept (USAN/INN); Metformin hydrochloride (JP18/USP); Aluminum clofibrate (JAN/INN); Bezafibrate (JP18/USAN/INN); Buformin hydrochloride (JP18); Infliximab (USAN/INN); Bexarotene (JAN/USAN/INN); Certolizumab pegol (USAN/INN); Ciprofibrate (USAN/INN); Golimumab (USAN/INN); Metformin (USAN/INN); Metreleptin (USAN/INN); Oxfenicine (USAN/INN); Etofibrate (INN); Afelimomab (INN); Magnesium clofibrate (INN); Phenformin (BAN); Phenformin hydrochloride; Choline fenofibrate (USAN/INN); Olumacostat glasaretil (USAN/INN); Elafibranor (USAN); Fenofibric acid; Nisotirostide (USAN); Saroglitazar (USAN/INN); Saroglitazar magnesium (USAN)

Related pathways
  MAPK signaling pathway; Insulin signaling pathway

References
  Gual P et al. Positive and negative regulation of insulin signaling through IRS-1 phosphorylation. Biochimie 87:99-109 (2005) doi:10.1016/j.biochi.2004.10.019
  Hardie DG et al. Management of cellular energy by the AMP-activated protein kinase system. FEBS Lett 546:113-20 (2003) doi:10.1016/S0014-5793(03)00560-X
  Hurley RL et al. The Ca2+/calmodulin-dependent protein kinase kinases are AMP-activated protein kinase kinases. J Biol Chem 280:29060-6 (2005) doi:10.1074/jbc.M503824200
  Schwartz MW et al. Central nervous system control of food intake. Nature 404:661-71 (2000) doi:10.1038/35007534
  Munzberg H and Myers MG Jr. Molecular and anatomical determinants of central leptin resistance. Nat Neurosci 8:566-70 (2005) doi:10.1038/nn1454
  Puigserver P et al. Insulin-regulated hepatic gluconeogenesis through FOXO1-PGC-1alpha interaction. Nature 423:550-5 (2003) doi:10.1038/nature01667
  Yoon JC et al. Control of hepatic gluconeogenesis through the transcriptional coactivator PGC-1. Nature 413:131-8 (2001) doi:10.1038/35093050
  Inoue H et al. Role of STAT-3 in regulation of hepatic gluconeogenic genes and carbohydrate metabolism in vivo. Nat Med 10:168-74 (2004) doi:10.1038/nm980
  Zhou YT et al. Role of peroxisome proliferator-activated receptor alpha in disease of pancreatic beta cells. Proc Natl Acad Sci U S A 95:8898-903 (1998) PMID:9671776
  Kelley DE and Mandarino LJ. Fuel selection in human skeletal muscle in insulin resistance: a reexamination. Diabetes 49:677-83 (2000) doi:10.2337/diabetes.49.5.677
  Yamauchi T et al. Adiponectin stimulates glucose utilization and fatty-acid oxidation by activating AMP-activated protein kinase. Nat Med 8:1288-95 (2002) doi:10.1038/nm788
  Yamauchi T et al. The fat-derived hormone adiponectin reverses insulin resistance associated with both lipoatrophy and obesity. Nat Med 7:941-6 (2001) doi:10.1038/90984
  Minokoshi Y et al. AMP-kinase regulates food intake by responding to hormonal and nutrient signals in the hypothalamus. Nature 428:569-74 (2004) doi:10.1038/nature02440
  Weisberg SP et al. Obesity is associated with macrophage accumulation in adipose tissue. J Clin Invest 112:1796-808 (2003) doi:10.1172/JCI19246
